EC 3.4.24.23: matrilysin (BRENDA) (part 4 of 10)
Inhibitors (-) in Homo sapiens: Sulfatide (associates with the enzyme at the cell surface and inhibits by 80%) [Yamamoto 2014]; TAPI-1 (a hydroxamate-based matrix metalloproteinase inhibitor, reduces the affinity of the enzyme for cholesterol sulfate and cardiolipin, but not for sulfatide, molecular mechanism by which TAPI-1 inhibits binding of MMP-7 to the lipids, overview) [Yamamoto 2014]; tissue inhibitors of metalloproteinase 1 (TIMP-1) [Fuksiewicz 2015]; EDTA (inhibits MMP-7-induced cell aggregation) [Ishikawa 2017]; methyl-beta-cyclodextrin (inhibits release of the HAI-1 fragment by MMP-7-catalyzed cleavage) [Ishikawa 2017]; nitro-based selective inhibitors against matrix metalloproteinase-7, overview. Kinetics and active-site-binding mode of the inhibitors, molecular docking. A reasonable adjustment of the P'3 side chains of the nitro-based MMP inhibitors could improve selectivity for the inhibition of MMP-7 over MMP-1 (EC 3.4.24.7) [Li 2015]; [(2'R,3'S)-2'-iso-butyl-3'-hydroxy-4'-nitro]butyryl-(S)-tert-leucyl-[(1'',1'')-diphenyl]-methylamide [Li 2015]; [(2'R,3'S)-2'-iso-butyl-3'-hydroxy-4'-nitro]butyryl-(S)-tert-leucyl-[(1''R)-phenyl]-ethylamide [Li 2015]; [(2'R,3'S)-2'-iso-butyl-3'-hydroxy-4'-nitro]butyryl-(S)-tert-leucyl-[(1''S)-phenyl]-ethylamide [Li 2015]; [(2'R,3'S)-2'-iso-butyl-3'-hydroxy-4'-nitro]butyryl-(S)-tert-leucylmethylamide [Li 2015]; [(2'R,3'S)-2'-iso-butyl-3'-hydroxy-4'-nitro]butyryl-(S)-tert-leucylphenylamide [Li 2015]; the enzyme contains an auto-inhibitory peptide [Prior 2015]
Ki in Homo sapiens: 590 mM for dimethyl sulfoxide (pH 7.5, 25°C) [Oneda 2000]; 0.0105 mM for R-94138 (pH 7.5, 25°C) [Oneda 2001]; 0.0112 mM for thiorphan (pH 7.5, 25°C) [Oneda 2001]; 0.015 mM for thiorphan (pH 7.5, 37°C) [Oneda 2001]; 0.00047 mM for (-)-epicatechin-3-gallate (pH 7.5, 25°C) [Oneda 2003]; 0.00106 mM for (-)-gallocatechin-3-gallate (pH 7.5, 25°C) [Oneda 2003]; 0.00144 mM for (-)-catechin-3-gallate (pH 7.5, 25°C) [Oneda 2003]; 0.00165 mM for (-)-epigallo-3-catechin gallate (pH 7.5, 25°C) [Oneda 2003]; 660 mM for 2-methyl-1-propanol (pH 7.5, 25°C) [Muta 2004a]; 670 mM for 1-butanol (pH 7.5, 25°C) [Muta 2004a]; 780 mM for 2-methyl-2-butanol (pH 7.5, 25°C) [Muta 2004a]; 820 mM for 2-Methyl-2-propanol (pH 7.5, 25°C) [Muta 2004a]; 11700 mM for 2-butanol (pH 7.5, 25°C) [Muta 2004a]; 0.000009 mM for TIMP-2 (pH 7.4, 37°C, soluble enzyme) [Berton 2007]; 0.000027 mM for MMPI-II (pH 7.4, 37°C, soluble enzyme) [Berton 2007]; 0.000053 mM for MMPI-II (pH 7.4, 37°C, membrane-bound enzyme) [Berton 2007]; 0.000064 mM for TIMP-2 (pH 7.4, 37°C, membrane-bound enzyme) [Berton 2007]; 0.011 mM for Cholesterol sulfate (pH 7.5, 25°C) [Samukange 2014]; inhibition kinetic analysis [Li 2015]; 0.0000037 mM for [(2'R,3'S)-2'-iso-butyl-3'-hydroxy-4'-nitro]butyryl-(S)-tert-leucyl-[(1''S)-phenyl]-ethylamide (pH 7.5, 37°C, recombinant enzyme) [Li 2015]; 0.0000089 mM for [(2'R,3'S)-2'-iso-butyl-3'-hydroxy-4'-nitro]butyryl-(S)-tert-leucyl-[(1''R)-phenyl]-ethylamide (pH 7.5, 37°C, recombinant enzyme) [Li 2015]; 0.0000094 mM for [(2'R,3'S)-2'-iso-butyl-3'-hydroxy-4'-nitro]butyryl-(S)-tert-leucylphenylamide (pH 7.5, 37°C, recombinant enzyme) [Li 2015]; 0.0000148 mM for [(2'R,3'S)-2'-iso-butyl-3'-hydroxy-4'-nitro]butyryl-(S)-tert-leucyl-[(1'',1'')-diphenyl]-methylamide (pH 7.5, 37°C, recombinant enzyme) [Li 2015]; 0.000158 mM for [(2'R,3'S)-2'-iso-butyl-3'-hydroxy-4'-nitro]butyryl-(S)-tert-leucylmethylamide (pH 7.5, 37°C, recombinant enzyme) [Li 2015]
IC50 in Homo sapiens: 4.6 mM for Brij-35 (pH 7.5, 25°C) [Park 2010]; 0.00001 mM for batimastat (pH not specified in the publication, temperature not specified in the publication) [Williams 2010]; 0.0006 mM for cardiolipin (pH 8.0, 25°C) [Yamamoto 2014]; 0.0007 mM for Sulfatide (pH not specified in the publication, 37°C) [Yamamoto 2014]
KM in Homo sapiens: 0.81 mM for Gly-Pro-Gln-Ala-Ile-Ala-Gly-Gln [Netzel-Arnett 1993]; 2 mM for Gly-Pro-Gln-Gly-Ile-Ala-Gly-Gln [Netzel-Arnett 1993]; 2.3 mM for Gly-Pro-Gln-Gly-Ile-Ala-Met-Gln [Netzel-Arnett 1993]; 4.2 mM for Gly-Pro-Met-Gly-Ile-Ala-Gly-Gln [Netzel-Arnett 1993]; 7.3 mM for Gly-Pro-Gln-Gly-Leu-Ala-Gly-Gln [Netzel-Arnett 1993]; 0.026 mM for 2,4-Dinitrophenyl-Arg-Pro-Leu-Ala-Leu-Trp-Arg-Ser [Welch 1995]; 0.065 mM for 2,4-dinitrophenyl-Pro-Leu-Gly-Leu-Trp-Ala-D-Arg [Welch 1995]; 0.0079 mM for dansyl-PLALWAR (pH 7.5, 25°C, mutant E198A) [Cha 1997]; 0.018 mM for dansyl-PLALWAR (pH 7.5, 25°C, mutant E198C and E198Q) [Cha 1997]; 0.021 mM for dansyl-PLALWAR (pH 7.5, 25°C, mutant E198D) [Cha 1997]; 0.024 mM for dansyl-PLALWAR (pH 7.5, 25°C, wild-type) [Cha 1997]; 0.028 mM for (7-methoxycoumarin-4-yl)acetyl-L-Pro-Leu-Gly-L-Leu-[N3-2,4-dinitrophenyl-L-2,3-diamino-propionyl]-L-Ala-L-Arg-NH2 (pH 7.5, 25°C) [Oneda 2000]; Km-value decreases from 2.57 mg/ml to 2.29 mg/ml upon nitration of 4-5 Tyr residues of enzyme, pH 7.5, 25°C [Muta 2005]; 0.0511 mM for (7-methoxycoumarin-4-yl)acetyl-LPro-L-Leu-Gly-L-Leu-[N3-(2,4-dinitrophenyl)-L-2,3-diaminopropionyl]-L-Ala-L-Arg-NH2 (pH 7.5, 25°C, mutant Y219C) [Muta 2011]; 0.0732 mM for (7-methoxycoumarin-4-yl)acetyl-LPro-L-Leu-Gly-L-Leu-[N3-(2,4-dinitrophenyl)-L-2,3-diaminopropionyl]-L-Ala-L-Arg-NH2 (pH 7.5, 25°C, mutant Y219F) [Muta 2011]; 0.0736 mM for (7-methoxycoumarin-4-yl)acetyl-LPro-L-Leu-Gly-L-Leu-[N3-(2,4-dinitrophenyl)-L-2,3-diaminopropionyl]-L-Ala-L-Arg-NH2 (pH 7.5, 25°C, wild-type enzyme) [Muta 2011]; 0.0788 mM for (7-methoxycoumarin-4-yl)acetyl-LPro-L-Leu-Gly-L-Leu-[N3-(2,4-dinitrophenyl)-L-2,3-diaminopropionyl]-L-Ala-L-Arg-NH2 (pH 7.5, 25°C, mutant Y219A) [Muta 2011]; 0.0865 mM for (7-methoxycoumarin-4-yl)acetyl-LPro-L-Leu-Gly-L-Leu-[N3-(2,4-dinitrophenyl)-L-2,3-diaminopropionyl]-L-Ala-L-Arg-NH2 (pH 7.5, 25°C, mutant Y219D) [Muta 2011]; 0.211 mM for (7-methoxycoumarin-4-yl)acetyl-LPro-L-Leu-Gly-L-Leu-[N3-(2,4-dinitrophenyl)-L-2,3-diaminopropionyl]-L-Ala-L-Arg-NH2 (pH 7.5, 25°C, mutant Y219S) [Muta 2011]; 0.019 mM for (7-methoxycoumarin-4-yl)-acetyl-L-Pro-L-Leu-Gly-L-Leu-[N3-(2,4-dinitrophenyl)-L-2,3-diaminopropionyl]-L-Ala-L-Arg-NH2 (pH 7.5, 25°C, with 0.05 mM heparin) [Samukange 2014]; 0.057 mM for (7-methoxycoumarin-4-yl)-acetyl-L-Pro-L-Leu-Gly-L-Leu-[N3-(2,4-dinitrophenyl)-L-2,3-diaminopropionyl]-L-Ala-L-Arg-NH2 (pH 7.5, 25°C, without heparin) [Samukange 2014]
kcat in Homo sapiens: 0.222 s-1 for Gly-Pro-Gln-Gly-Ile-Ala-Gly-Gln [Netzel-Arnett 1993]; 0.472 s-1 for Gly-Pro-Gln-Ala-Ile-Ala-Gly-Gln [Netzel-Arnett 1993]; 1.17 s-1 for Gly-Pro-Gln-Gly-Ile-Ala-Met-Gln [Netzel-Arnett 1993]; 1.92 s-1 for Gly-Pro-Met-Gly-Ile-Ala-Gly-Gln [Netzel-Arnett 1993]; 2.47 s-1 for Gly-Pro-Gln-Gly-Leu-Ala-Gly-Gln [Netzel-Arnett 1993]; 3.5 s-1 for 2,4-dinitrophenyl-Pro-Leu-Gly-Leu-Trp-Ala-D-Arg [Welch 1995]; 5 s-1 for 2,4-Dinitrophenyl-Arg-Pro-Leu-Ala-Leu-Trp-Arg-Ser [Welch 1995]; 0.00051 s-1 for dansyl-PLALWAR (pH 7.5, 25°C, mutant E198A) [Cha 1997]; 0.0036 s-1 for dansyl-PLALWAR (pH 7.5, 25°C, mutant E198Q) [Cha 1997]; 0.014 s-1 for dansyl-PLALWAR (pH 7.5, 25°C, mutant E198C) [Cha 1997]; 0.61 s-1 for dansyl-PLALWAR (pH 7.5, 25°C, mutant E198D) [Cha 1997]; 2.7 s-1 for dansyl-PLALWAR (pH 7.5, 25°C, wild-type) [Cha 1997]; 6.08 s-1 for dansyl-PLALWAR (pH 7.5, 25°C, mutant E198D) [Cha 1997]; kcat-value decreases from 337 mg/ml x M x s to 305 mg/ml x M x s upon nitration of 4-5 Tyr residues of enzyme, pH 7.5, 25°C [Muta 2005]; 1.61 s-1 for (7-methoxycoumarin-4-yl)acetyl-LPro-L-Leu-Gly-L-Leu-[N3-(2,4-dinitrophenyl)-L-2,3-diaminopropionyl]-L-Ala-L-Arg-NH2 (pH 7.5, 25°C, mutant Y219C) [Muta 2011]; 3.53 s-1 for (7-methoxycoumarin-4-yl)acetyl-LPro-L-Leu-Gly-L-Leu-[N3-(2,4-dinitrophenyl)-L-2,3-diaminopropionyl]-L-Ala-L-Arg-NH2 (pH 7.5, 25°C, mutant Y219A) [Muta 2011]; 5.41 s-1 for (7-methoxycoumarin-4-yl)acetyl-LPro-L-Leu-Gly-L-Leu-[N3-(2,4-dinitrophenyl)-L-2,3-diaminopropionyl]-L-Ala-L-Arg-NH2 (pH 7.5, 25°C, mutant Y219S) [Muta 2011]; 6.18 s-1 for (7-methoxycoumarin-4-yl)acetyl-LPro-L-Leu-Gly-L-Leu-[N3-(2,4-dinitrophenyl)-L-2,3-diaminopropionyl]-L-Ala-L-Arg-NH2 (pH 7.5, 25°C, mutant Y219F) [Muta 2011]; 6.35 s-1 for (7-methoxycoumarin-4-yl)acetyl-LPro-L-Leu-Gly-L-Leu-[N3-(2,4-dinitrophenyl)-L-2,3-diaminopropionyl]-L-Ala-L-Arg-NH2 (pH 7.5, 25°C, mutant Y219D) [Muta 2011]; 6.43 s-1 for (7-methoxycoumarin-4-yl)acetyl-LPro-L-Leu-Gly-L-Leu-[N3-(2,4-dinitrophenyl)-L-2,3-diaminopropionyl]-L-Ala-L-Arg-NH2 (pH 7.5, 25°C, wild-type enzyme) [Muta 2011]
kcat/KM in Homo sapiens: 26 mM-1 s-1 for (7-methoxycoumarin-4-yl)acetyl-LPro-L-Leu-Gly-L-Leu-[N3-(2,4-dinitrophenyl)-L-2,3-diaminopropionyl]-L-Ala-L-Arg-NH2 (pH 7.5, 25°C, mutant Y219S) [Muta 2011]; 32 mM-1 s-1 for (7-methoxycoumarin-4-yl)acetyl-LPro-L-Leu-Gly-L-Leu-[N3-(2,4-dinitrophenyl)-L-2,3-diaminopropionyl]-L-Ala-L-Arg-NH2 (pH 7.5, 25°C, mutant Y219C) [Muta 2011]; 45 mM-1 s-1 for (7-methoxycoumarin-4-yl)acetyl-LPro-L-Leu-Gly-L-Leu-[N3-(2,4-dinitrophenyl)-L-2,3-diaminopropionyl]-L-Ala-L-Arg-NH2 (pH 7.5, 25°C, mutant Y219A) [Muta 2011]; 74 mM-1 s-1 for (7-methoxycoumarin-4-yl)acetyl-LPro-L-Leu-Gly-L-Leu-[N3-(2,4-dinitrophenyl)-L-2,3-diaminopropionyl]-L-Ala-L-Arg-NH2 (pH 7.5, 25°C, mutant Y219D) [Muta 2011]; 84 mM-1 s-1 for (7-methoxycoumarin-4-yl)acetyl-LPro-L-Leu-Gly-L-Leu-[N3-(2,4-dinitrophenyl)-L-2,3-diaminopropionyl]-L-Ala-L-Arg-NH2 (pH 7.5, 25°C, mutant Y219F) [Muta 2011]; 87 mM-1 s-1 for (7-methoxycoumarin-4-yl)acetyl-LPro-L-Leu-Gly-L-Leu-[N3-(2,4-dinitrophenyl)-L-2,3-diaminopropionyl]-L-Ala-L-Arg-NH2 (pH 7.5, 25°C, wild-type enzyme) [Muta 2011]
Specific activity in Homo sapiens: wound-healing activity of cut HT-29 cells, overview [Remy 2006]; quantitative determination of binding sites for MMP-7 on epithelial cells and Ishikawa cells, overview [Berton 2007]; quantitative MMP-7 expression anaylsis in glioma samples, overview [Rome 2007]
Function in Homo sapiens: physiological function (epithelial MMP7 is expressed during asthma and is required for the maximum activity of interleukin 25 in promoting the differentiation of T helper type 2 cells. MMP7 coordinates allergic lung inflammation by activating interleukin 25 while simultaneously inhibiting retinoid-dependent development of regulatory T cells) [Goswami 2009]; physiological function (associated expression of metalloproteinase-1, metalloproteinase-7 and VEGF in colorectal adenocarcinoma is related to the incidence of disease recurrence) [Gomes 2009]; malfunction (high MMP-7 expression is associated with a worse overall survival of patients with acinic cell carcinoma, while low MMP-7 expression is associated with worse disease-specific survival of patients with acinic cell carcinoma) [Luukkaa 2010]; physiological function (matrilysin-1 promotes migration and proliferation of airway epithelial cells in vitro, and matrilysin-1 may play an important role in the bronchiolization of alveoli by promoting proliferation, migration, and attenuation of apoptosis involving multiple genes in the MAP kinase pathway in vivo. Matrilysin-1 inhibits apoptosis in vitro, mechanism, overview) [Wang 2009a]; physiological function (increased expression of ets-oncogene family transcription factor E1AF is involved in tumor aggression of prostate cancer influenced by regulation of MMP-7) [Maruta 2009]; SFRP5, i.e. Secreted Frizzled-Related Protein 5, a negative regulator in Wnt signaling, expression downregulation is correlated with higher expression of MMP-7 in gastric cancer, overview [Zhao 2009]; MMP-7 expression in squamous cell carcinoma is inversely correlated with that of the hyaluronan receptor CD44, overview [Hartmann-Petersen 2009]; malfunction (epigenetic silencing or knockdown of fibulin-5, a vascular ligand for integrin receptors and a suppressor of lung cancer invasion and metastasis, promotes lung cancer invasion and metastasis by activating MMP-7 expression through the ERK pathway, injection of fibulin-5-deficient and unmodified H-460 cells into nude mice, overview) [Yue 2009]; physiological function (osteoclast-derived MMP-7 significantly contributes to tumor growth and tumor-induced osteolysis, overview. Solubilization of RANKL by MMP-7 is a potential mechanism through which MMP-7 mediates mammary tumor-induced osteolysis, mechanism, overview. MMP-7 is capable of processing a number of nonmatrix molecules to soluble active forms that have profound effects on cell-cell communication, such as RANKL, a crucial mediator of osteoclast precursor recruitment and maturation) [Thiolloy 2009]
Function in Homo sapiens: malfunction (MMP-7 is involved in gastrointestinal cancer cell invasiveness) [Adachi 2009]; physiological function (MMP-7 mediates cleavage of N-cadherin and promotes vascular smooth muscle cell apoptosis, that can lead to thinning of the fibrous cap and atherosclerotic plaque instability) [Williams 2010]; physiological function (matrix metalloproteinase-7 polymorphism is a risk factor for endometrial cancer susceptibility, overview) [Yi 2010]; physiological function (serum MMP-7 is increased in diabetic renal disease and diabetic diastolic dysfunction. Total MMP-7 is increased in patients with diastolic dysfunction and those with macroalbuminuria) [Ban 2010]; physiological function (Helicobacter pylori infection upregulates the expression of matrix metalloproteinases, involved in chronic inflammation, ulceration, and cancer development) [Yeh 2010]; malfunction (transforming growth factor-B1 and matrix metalloproteinase-7 promoter variants induce risk for Helicobacter pylori-associated gastric precancerous lesions) [Achyut 2009]; physiological function (MMP-7 is a potential factor in the cascade affecting the malignant potential of extracellular matrix) [Luukkaa 2009]; malfunction (a nonsynonymous genetic variant D137 of matrix metalloproteinase-7 confers risk of liver cirrhosis, overview) [Hung 2009]; secretory MMP-7 has to be recruited onto the cell surface to hydrolyze biologically relevant molecules, MMP-7 docks to the cell surface membrane via CD44 heparan sulfate proteoglycan, cholesterol sulfate, and CD151 binding [Hung 2009]; physiological function (expressions of matrix metalloproteinase-2, matrix metalloproteinase-7, and E-cadherin correlate with pY1349 hepatocyte growth factor receptor/c-Met expression MMP-7 is involved in the role of pY1349 hepatocyte growth factor receptor/c-Met in tumor development, overview) [Miyata 2009]; physiological function (MMP-7 tissue expression and serum concentration is associated with cancer progression and metastasis, elevated serum matrix metalloproteinase 7 levels predict poor prognosis after radical prostatectomy) [Szarvas 2010]; metabolism (matrix metalloproteinase-7 is regulated in tuberculosis by a p38 MAPK-dependent, p-aminosalicylic acid-sensitive signaling cascade. The induction is not inhibited by p-aminosalicyclic acid, an agent used to treat drug-resistant tuberculosis. The p38 MAPK pathway regulates the divergence between MMPs and TIMP-1) [Rand 2009]; physiological function (matrix metalloproteinase-7 degrades the extracellular matrix and is implicated in tuberculosis-driven tissue destruction, signaling pathways regulating macrophage MMP-7 in human pulmonary tuberculosis, overview) [Rand 2009]
Function in Homo sapiens: physiological function (matrilysin is important for neutrophil migration into the lung in animal models of lung inflammation) [Kaner 2009]; malfunction (the enhanced metabolism of perlecan associated with MMP-7 plays an important role in the cell proliferation of oral epithelia in their malignant transformation process) [Tilakaratne 2009]; physiological function (periodontal disease is characterized by increased expression and activity of matrix metalloproteinases and insufficient expression/activity of their inhibitors, tissue inhibitors of matrix metalloproteinases, TIMPs. This altered MMP-TIMP balance results in progressive destruction of gingival and periodontal extracellular matrix) [Zeldich 2010]; physiological function (expression of MMP7 is increased in human colorectal carcinomas, and correlates with malignant progression, role of MMP7 in colon cancer progression, overview. MMP7 is required for tumor formation, but not for the invasion or fibrosis of the colon cancer) [Kitamura 2009]; physiological function (matrix metalloproteinases are extracellular proteolytic enzymes involved in tumor progression) [Scherer 2009]; physiological function (MMP-7 is a key regulator of cisplatin resistance in cells of head and neck squamous cell carcinomas, overview) [Ansell 2009]; physiological function (matrilysins, i.e. MMP-7 or matrilysin-1, and MMP-26 or matrilysin-2, are involved in cell proliferation, apoptosis, invasion, and metastasis. Matrilysins have a role in the process of tissue remodeling and growth in ameloblastomas and adenomatoid odontogenic tumors, but it does not relate to the their distinct patterns of aggressiveness) [Souza Freitas 2009]; physiological function (MMP7 is a metalloproteinase with prometastatic function related to early tumor development, metastatic potential, and clinical outcome in cancer. MMP7 is related to the acquisition of oxaliplatin-resistance in cancer cell lines and its inhibition restores drug sensitivity by increasing Fas receptor) [Almendro 2009]; MMP7 is secreted mostly from the endometrial epithelium cells where attachment occurs and is suggested to be important in the implantation process [Amir 2009]; physiological function (MMP-7 is overexpressed in many malignancies, and plays a role in tumour progression. Association between MMP-7 tissue expression and poor prognosis for patients with gastric cancer) [Koskensalo 2010]; physiological function (LNgamma2 and LNbeta3, in conjunction with MMP7, play a key role in the progression of biliary tract cancer. MMP7 is positivity correlated with LNgamma2 or LNbeta3 expression but not with clinicopathological characteristics) [Oka 2009]
Function in Homo sapiens: malfunction MMP-7 polymorphisms are involved in colorectal cancer progression, overview [Ohtani 2009]; malfunction (overexpression of MMP-7 enhances syndecan-2 shedding, whereas the opposite is true when MMP-7 levels are knocked-down using small inhibitory RNAs) [Choi 2012]; physiological function (the cell surface heparan sulfate proteoglycan syndecan-2 regulates the activation of matrix metalloproteinase-7 as a docking receptor. MMP-7 directly mediates shedding of syndecan-2 from colon cancer cells) [Choi 2012]; human matrilysin-1 is one of the most potent elastases besides macrophage elastase in the family of matrix metalloproteinases [Heinz 2011]; the inactive pre-proenzyme is cleaved to the pro-peptide, which is then activated when the propeptide residue Cys70 binds to the active site Zn2+ [Muta 2010]; evolution (the active-site tyrosyl residue, Tyr219, is conserved in all other MMPs) [Muta 2011]; one active-site tyrosyl residue is Tyr219, but Tyr219 is not the ionizable group responsible for pKe2. Tyr219 is not critical for catalytic activity, but is involved in the broad pH-dependence of the activity. Tyr193 and Tyr216 are neither critical for catalytic activity nor involved in the broad pH-dependence of the activity. There are no lysine and arginine residues in the active site of MMP-7 [Muta 2011]; physiological function (binding of MMP-7 to cell surface cholesterol sulfate is essential for the cell membrane-associated proteolytic action of MMP-7 thereby ECM, thereby. Degradation of laminin-332 (laminin-5) catalyzed by MMP-7 is accelerated dramatically in the presence of cholesterol sulfate, whereas the sulfated lipid inhibits the degradation of casein catalyzed by the protease. Cholesterol sulfate facilitates the proteolyses by cross-linking MMP-7 to its substrates, mechanism, overview) [Yamamoto 2010]; physiological function (MMP-7 expression in inflammatory and endothelial cells indicates a role of MMP-7 for both colitis associated neoangiogenesis and inflammatory changes, analysis of the regulation patterns of MMP-7, overview) [Rath 2010]; evolution (matrilysin is a member of the matrix metalloproteinase (MMP) gene family) [Liu 2013]; physiological function (the enzyme is responsible for aggressive malignant phenotypes and poor prognoses implicated in many cancers) [Liu 2013]; the enzyme potentially associates with the cell surface via sulfatide and cardiolipin when they are overexpressed on the cell surface, molecular interaction, overview. The internal four residues Ile29, Arg33, Arg51 and Trp55 of MMP-7 are important for binding of inhibitory acidic lipids, overview [Yamamoto 2014]

References:
[Netzel-Arnett 1993] Netzel-Arnett, S.; Sang, Q.X.; Moore, W.G.I.; Navre, M.; Birkedal-Hansen, H.; van Wart, H.E. Comparative sequence specificities of human 72- and 92-kDa gelatinases (type IV collagenases) and PUMP (matrilysin) (1993), Biochemistry, 32, 6427-6432.
[Welch 1995] Welch, A.R.; Holman, C.M.; Browner, M.F.; Gehring, M.R.; Kan, C.C.; van Wart, H.E. Purification of human matrilysin produced in Escherichia coli and characterization using a new optimized fluorogenic peptide substrate (1995), Arch. Biochem. Biophys., 324, 59-64.
[Cha 1997] Cha, J.; Auld, D.S. Site-directed mutagenesis of the active site glutamate in human matrilysin: Investigation of its role in catalysis (1997), Biochemistry, 36, 16019-16024.
[Oneda 2000] Oneda, H.; Inouye, K. Effects of dimethyl sulfoxide, temperature, and sodium chloride on the activity of human matrix metalloproteinase 7 (matrilysin) (2000), J. Biochem., 128, 785-791.
[Oneda 2001] Oneda, H.; Inouye, K. Interactions of human matrix metalloproteinase 7 (matrilysin) with the inhibitors thiorphan and R-94138 (2001), J. Biochem., 129, 429-435.
[Oneda 2003] Oneda, H.; Shiihara, M.; Inouye, K. Inhibitory effects of green tea catechins on the activity of human matrix metalloproteinase 7 (Matrilysin) (2003), J. Biochem., 133, 571-576.
[Muta 2005] Muta, Y.; Oneda, H.; Inouye, K. Anomalous pH-dependence of the activity of human matrilysin (matrix metalloproteinase-7) as revealed by nitration and amination of its tyrosine residues (2005), Biochem. J., 386, 263-270.
[Muta 2004a] Muta, Y.; Oneda, H.; Inouye, K. Inhibitory effects of alcohols on the activity of human matrix metalloproteinase 7 (matrilysin) (2004), Biosci. Biotechnol. Biochem., 68, 2649-2652.
[Remy 2006] Remy, L.; Trespeuch, C.; Bachy, S.; Scoazec, J.Y.; Rousselle, P. Matrilysin 1 influences colon carcinoma cell migration by cleavage of the laminin-5 beta3 chain (2006), Cancer Res., 66, 11228-11237.
[Berton 2007] Berton, A.; Selvais, C.; Lemoine, P.; Henriet, P.; Courtoy, P.J.; Marbaix, E.; Emonard, H. Binding of matrilysin-1 to human epithelial cells promotes its activity (2007), Cell. Mol. Life Sci., 64, 610-620.
[Rome 2007] Rome, C.; Arsaut, J.; Taris, C.; Couillaud, F.; Loiseau, H. MMP-7 (matrilysin) expression in human brain tumors (2007), Mol. Carcinog., 46, 446-452.
[Goswami 2009] Goswami, S.; Angkasekwinai, P.; Shan, M.; Greenlee, K.J.; Barranco, W.T.; Polikepahad, S.; Seryshev, A.; Song, L.Z.; Redding, D.; Singh, B.; Sur, S.; Woodruff, P.; Dong, C.; Corry, D.B.; Kheradmand, F. Divergent functions for airway epithelial matrix metalloproteinase 7 and retinoic acid in experimental asthma (2009), Nat. Immunol., 10, 496-503.
[Gomes 2009] Gomes, E.G.; Juca, M.J.; de Menezes, H.L.; Nunes, B.L.; Costa, H.; Lima, F.d.e..O.; Matos, D. Correlation between the immunohistochemical expressions of MMP-1, MMP-7 and VEGF and prognostic factors in colorectal adenocarcinoma (2009), Acta Cir. Bras., 24, 303-310.
[Luukkaa 2010] Luukkaa, H.; Klemi, P.; Hirsimaeki, P.; Vahlberg, T.; Kivisaari, A.; Kaehaeri, V.M.; Grenman, R. Matrix metalloproteinase (MMP)-7 in salivary gland cancer (2010), Acta Oncol., 49, 85-90.
[Wang 2009a] Wang, X.Y.; Demelash, A.; Kim, H.; Jensen-Taubman, S.; Dakir, e.l..H.; Ozbun, L.; Birrer, M.J.; Linnoila, R.I. Matrilysin-1 mediates bronchiolization of alveoli, a potential premalignant change in lung cancer (2009), Am. J. Pathol., 175, 592-604.
[Park 2010] Park, H.I.; Lee, S.; Ullah, A.; Cao, Q.; Sang, Q.X. Effects of detergents on catalytic activity of human endometase/matrilysin 2, a putative cancer biomarker (2010), Anal. Biochem., 396, 262-268.
[Maruta 2009] Maruta, S.; Sakai, H.; Kanda, S.; Hayashi, T.; Kanetake, H.; Miyata, Y. E1AF expression is associated with extra-prostatic growth and matrix metalloproteinase-7 expression in prostate cancer (2009), APMIS, 117, 791-796.
[Zhao 2009] Zhao, C.; Bu, X.; Zhang, N.; Wang, W. Downregulation of SFRP5 expression and its inverse correlation with those of MMP-7 and MT1-MMP in gastric cancer (2009), BMC Cancer, 9, 224.
[Hartmann-Petersen 2009] Hartmann-Petersen, S.; Tammi, R.H.; Tammi, M.I.; Kosma, V.M. Depletion of cell surface CD44 in nonmelanoma skin tumours is associated with increased expression of matrix metalloproteinase 7 (2009), Br. J. Dermatol., 160, 1251-1257.
[Yue 2009] Yue, W.; Sun, Q.; Landreneau, R.; Wu, C.; Siegfried, J.M.; Yu, J.; Zhang, L. Fibulin-5 suppresses lung cancer invasion by inhibiting matrix metalloproteinase-7 expression (2009), Cancer Res., 69, 6339-6346.
[Thiolloy 2009] Thiolloy, S.; Halpern, J.; Holt, G.E.; Schwartz, H.S.; Mundy, G.R.; Matrisian, L.M.; Lynch, C.C. Osteoclast-derived matrix metalloproteinase-7, but not matrix metalloproteinase-9, contributes to tumor-induced osteolysis (2009), Cancer Res., 69, 6747-6755.
[Adachi 2009] Adachi, Y.; Li, R.; Yamamoto, H.; Min, Y.; Piao, W.; Wang, Y.; Imsumran, A.; Li, H.; Arimura, Y.; Lee, C.T.; Imai, K.; Carbone, D.P.; Shinomura, Y. Insulin-like growth factor-I receptor blockade reduces the invasiveness of gastrointestinal cancers via blocking production of matrilysin (2009), Carcinogenesis, 30, 1305-1313.
[Williams 2010] Williams, H.; Johnson, J.L.; Jackson, C.L.; White, S.J.; George, S.J. MMP-7 mediates cleavage of N-cadherin and promotes smooth muscle cell apoptosis (2010), Cardiovasc. Res., 87, 137-146.
[Yi 2010] Yi, Y.C.; Chou, P.T.; Chen, L.Y.; Kuo, W.H.; Ho, E.S.; Han, C.P.; Yang, S.F. Matrix metalloproteinase-7 (MMP-7) polymorphism is a risk factor for endometrial cancer susceptibility (2010), Clin. Chem. Lab. Med., 48, 337-344.
[Ban 2010] Ban, C.R.; Twigg, S.M.; Franjic, B.; Brooks, B.A.; Celermajer, D.; Yue, D.K.; McLennan, S.V. Serum MMP-7 is increased in diabetic renal disease and diabetic diastolic dysfunction (2010), Diabetes Res. Clin. Pract., 87, 335-341.
[Yeh 2010] Yeh, Y.C.; Sheu, B.S.; Cheng, H.C.; Wang, Y.L.; Yang, H.B.; Wu, J.J. Elevated serum matrix metalloproteinase-3 and -7 in H. pylori-related gastric cancer can be biomarkers correlating with a poor survival (2010), Digest. Dis. Sci., 55, 1649-1657.
[Achyut 2009] Achyut, B.R.; Ghoshal, U.C.; Moorchung, N.; Mittal, B. Transforming growth factor-B1 and matrix metalloproteinase-7 promoter variants induce risk for Helicobacter pylori-associated gastric precancerous lesions (2009), DNA Cell Biol., 28, 295-301.
[Luukkaa 2009] Luukkaa, H.; Klemi, P.; Leivo, I.; Maekitie, A.A.; Irish, J.; Gilbert, R.; Perez-Ordonez, B.; Hirsimaeki, P.; Vahlberg, T.; Kivisaari, A.; Kaehaeri, V.M.; Grenman, R. Expression of matrix metalloproteinase-1, -7, -9, -13, Ki-67, and HER-2 in epithelial-myoepithelial salivary gland cancer (2009), Head Neck, 32, 1019-1027.
[Hung 2009] Hung, T.M.; Chang, S.C.; Yu, W.H.; Wang, Y.W.; Huang, C.; Lu, S.C.; Lee, P.H.; Chang, M.F. A novel nonsynonymous variant of matrix metalloproteinase-7 confers risk of liver cirrhosis (2009), Hepatology, 50, 1184-1193.
[Miyata 2009] Miyata, Y.; Sagara, Y.; Kanda, S.; Hayashi, T.; Kanetake, H. Phosphorylated hepatocyte growth factor receptor/c-Met is associated with tumor growth and prognosis in patients with bladder cancer: correlation with matrix metalloproteinase-2 and -7 and E-cadherin (2009), Hum. Pathol., 40, 496-504.
[Szarvas 2010] Szarvas, T.; Becker, M.; Vom Dorp, F.; Meschede, J.; Scherag, A.; Bankfalvi, A.; Reis, H.; Schmid, K.W.; Romics, I.; Ruebben, H.; Erguen, S. Elevated serum matrix metalloproteinase 7 levels predict poor prognosis after radical prostatectomy (2010), Int. J. Cancer, 128, 1486-1492.
[Rand 2009] Rand, L.; Green, J.A.; Saraiva, L.; Friedland, J.S.; Elkington, P.T. Matrix metalloproteinase-1 is regulated in tuberculosis by a p38 MAPK-dependent, p-aminosalicylic acid-sensitive signaling cascade (2009), J. Immunol., 182, 5865-5872.
[Kaner 2009] Kaner, R.J.; Santiago, F.; Crystal, R.G. Up-regulation of alveolar macrophage matrix metalloproteinases in HIV1(+) smokers with early emphysema (2009), J. Leukoc. Biol., 86, 913-922.
[Tilakaratne 2009] Tilakaratne, W.M.; Kobayashi, T.; Ida-Yonemochi, H.; Swelam, W.; Yamazaki, M.; Mikami, T.; Alvarado, C.G.; Shahidul, A.M.; Maruyama, S.; Cheng, J.; Saku, T. Matrix metalloproteinase 7 and perlecan in oral epithelial dysplasia and carcinoma in situ: an aid for histopathologic recognition of their cell proliferation centers (2009), J. Oral Pathol. Med., 38, 348-355.
[Zeldich 2010] Zeldich, E.; Koren, R.; Dard, M.; Weinberg, E.; Weinreb, M.; Nemcovsky, C.E. Enamel matrix derivative induces the expression of tissue inhibitor of matrix metalloproteinase-3 in human gingival fibroblasts via extracellular signal-regulated kinase (2010), J. Periodontal Res., 45, 200-206.
[Kitamura 2009] Kitamura, T.; Biyajima, K.; Aoki, M.; Oshima, M.; Taketo, M. Matrix metalloproteinase 7 is required for tumor formation, but dispensable for invasion and fibrosis in SMAD4-deficient intestinal adenocarcinomas (2009), Lab. Invest., 89, 98-105.
[Scherer 2009] Scherer, R.L.; VanSaun, M.N.; McIntyre, J.O.; Matrisian, L.M. Optical imaging of matrix metalloproteinase-7 activity in vivo using a proteolytic nanobeacon (2009), Mol. Imaging, 7, 118-131.
[Ansell 2009] Ansell, A.; Jerhammar, F.; Ceder, R.; Grafstroem, R.; Grenman, R.; Roberg, K. Matrix metalloproteinase-7 and -13 expression associate to cisplatin resistance in head and neck cancer cell lines (2009), Oral Oncol., 45, 866-871.
[Souza Freitas 2009] Souza Freitas, V.; Ferreira de Araujo, C.R.; Alves, P.M.; de Souza, L.B.; Galvao, H.C.; de Almeida Freitas, R. Immunohistochemical expression of matrilysins (MMP-7 and MMP-26) in ameloblastomas and adenomatoid odontogenic tumors (2009), Oral Surg. Oral Med. Oral Pathol. Oral Radiol. Endod., 108, 417-424.
[Almendro 2009] Almendro, V.; Ametller, E.; Garcia-Recio, S.; Collazo, O.; Casas, I.; Auge, J.M.; Maurel, J.; Gascon, P. The role of MMP7 and its cross-talk with the FAS/FASL system during the acquisition of chemoresistance to oxaliplatin (2009), PLoS ONE, 4, e4728.
[Amir 2009] Amir, M.; Romano, S.; Goldman, S.; Shalev, E. Plexin-B1, glycodelin and MMP7 expression in the human fallopian tube and in the endometrium (2009), Reprod. Biol. Endocrinol., 7, 152.
[Koskensalo 2010] Koskensalo, S.; Mrena, J.; Wiksten, J.P.; Nordling, S.; Kokkola, A.; Hagstroem, J.; Haglund, C. MMP-7 overexpression is an independent prognostic marker in gastric cancer (2010), Tumour Biol., 31, 149-155.
[Oka 2009] Oka, T.; Yamamoto, H.; Sasaki, S.; Ii, M.; Hizaki, K.; Taniguchi, H.; Adachi, Y.; Imai, K.; Shinomura, Y. Overexpression of beta3/gamma2 chains of laminin-5 and MMP7 in biliary cancer (2009), World J. Gastroenterol., 15, 3865-3873.
[Ohtani 2009] Ohtani, H.; Maeda, N.; Murawaki, Y. Functional polymorphisms in the promoter regions of matrix metalloproteinase-2,-3,-7,-9 and TNF-alpha Genes, and the risk of colorectal neoplasm in Japanese (2009), Yonago Acta Med., 52, 47-56.
[Choi 2012] Choi, S.; Kim, J.Y.; Park, J.H.; Lee, S.T.; Han, I.O.; Oh, E.S. The matrix metalloproteinase-7 regulates the extracellular shedding of syndecan-2 from colon cancer cells (2012), Biochem. Biophys. Res. Commun., 417, 1260-1264.
[Heinz 2011] Heinz, A.; Taddese, S.; Sippl, W.; Neubert, R.H.; Schmelzer, C.E. Insights into the degradation of human elastin by matrilysin-1 (2011), Biochimie, 93, 187-194.
[Muta 2010] Muta, Y.; Yasui, N.; Matsumiya, Y.; Kubo, M.; Inouye, K. Expression in Escherichia coli, refolding, and purification of the recombinant mature form of human matrix metalloproteinase 7 (MMP-7) (2010), Biosci. Biotechnol. Biochem., 74, 2515-2517.
[Muta 2011] Muta, Y.; Inouye, K. Tyr219 of human matrix metalloproteinase 7 is not critical for catalytic activity, but is involved in the broad pH-dependence of the activity (2011), J. Biochem., 150, 183-188.
[Yamamoto 2010] Yamamoto, K.; Miyazaki, K.; Higashi, S. Cholesterol sulfate alters substrate preference of matrix metalloproteinase-7 and promotes degradations of pericellular laminin-332 and fibronectin (2010), J. Biol. Chem., 285, 28862-28873.
[Rath 2010] Rath, T.; Roderfeld, M.; Halwe, J.M.; Tschuschner, A.; Roeb, E.; Graf, J. Cellular sources of MMP-7, MMP-13 and MMP-28 in ulcerative colitis (2010), Scand. J. Gastroenterol., 45, 1186-1196.
[Samukange 2014] Samukange, V.; Yasukawa, K.; Inouye, K. Effects of heparin and cholesterol sulfate on the activity and stability of human matrix metalloproteinase 7 (2014), Biosci. Biotechnol. Biochem., 78, 41-48.
[Liu 2013] Liu, Y.; Tan, H.; Yan, H.; Song, X. Design, synthesis and biological evaluation Of 3,9-diazatetraasteranes as novel matrilysin inhibitors (2013), Chem. Biol. Drug Des., 82, 567-578.
[Yamamoto 2014] Yamamoto, K.; Miyazaki, K.; Higashi, S. Pericellular proteolysis by matrix metalloproteinase-7 is differentially modulated by cholesterol sulfate, sulfatide, and cardiolipin (2014), FEBS J., 281, 3346-3356.
[Fuksiewicz 2015] Fuksiewicz, M.; Kotowicz, B.; Rutkowski, A.; Kowalska, M. The matrix metalloproteinase-7 and pro-enzyme of metalloproteinase-1 as a potential marker for patients with rectal cancer without distant metastasis (2015), Tumor Biol., 36, 3629-3635.
[Ishikawa 2017] Ishikawa, T.; Kimura, Y.; Hirano, H.; Higashi, S. Matrix metalloproteinase-7 induces homotypic tumor cell aggregation via proteolytic cleavage of the membrane-bound Kunitz-type inhibitor HAI-1 (2017), J. Biol. Chem., 292, 20769-20784 .
[Li 2015] Li, M.; Zhang, Y.; Tian, H.; Zheng, M.; Yang, M.; Fang, H.; Xie, Y.; Jin, J. Nitro-based selective inhibitors against matrix metalloproteinase-7 over matrix metalloproteinase-1 (2015), RSC Adv., 5, 104725-104732 .
[Prior 2015] Prior, S.H.; Fulcher, Y.G.; Koppisetti, R.K.; Jurkevich, A.; Van Doren, S.R. Charge-triggered membrane insertion of matrix metalloproteinase-7, supporter of innate immunity and tumors (2015), Structure, 23, 2099-2110 .